E3 ubiquitin-protein ligase HECTD4
KEGG ortholog K17849
Symbol: HECTD4
EC: 2.3.2.26

[Diseases]
* Neurodevelopmental disorder with defects of ubiquitin-proteasome system (H02715)

[Functional classification]
* KEGG Orthology (KO) > Brite Hierarchies > Protein families: genetic information processing > Ubiquitin system
* Enzymes > 2. Transferases > 2.3  Acyltransferases > 2.3.2  Aminoacyltransferases > 2.3.2.26  HECT-type E3 ubiquitin transferase
* Ubiquitin system > Ubiquitin ligases (E3) > HECT type E3

[Genes in model organisms]
* Homo sapiens (human): HECTD4
* Mus musculus (house mouse): Hectd4
* Rattus norvegicus (rat): Hectd4
* Danio rerio (zebrafish): hectd4

[References]
* Go MJ et al. New susceptibility loci in MYL2, C12orf51 and OAS1 associated with 1-h plasma glucose as predisposing risk factors for type 2 diabetes in the Korean population. J Hum Genet 58:362-5 (2013) doi:10.1038/jhg.2013.14
